# Slc6a4
Organism: Mus musculus
Protein name: Sodium-dependent serotonin transporter

Ligands in cell-cell communication lists:
1. 5HT (made or released through Tph1+Tph2+Ddc+Slc18a1+Slc18a2): listed by NeuronChatDB; Neurotransmitter
2. Serotonin: listed by MEBOCOST; metabolite transporter; PMID 33868590, 31342534, 16251523, 25012842